LRRC14: pathway-derived functional interactions
Reactome functional interaction network. Organism: Homo sapiens.

LRRC14 is functionally linked, without direction, to [same complex, shared input] CHUK, IKBKB.